Ciita (MGI:MGI:108445)
Organism: Mus musculus
Type: Gene Ontology causal activity model

Annotated activities:
- Ciita acts causally upstream of or within negative regulation of DNA-templated transcription [PMID 15100295]
- Ciita acts causally upstream of or within response to antibiotic [PMID 16280321]
- Ciita acts causally upstream of or within response to type II interferon [PMID 16280321]